DVL3 (dishevelled segment polarity protein 3)
Homo sapiens, PhosphoSitePlus regulatory sites

Protein type: Motility/polarity/chemotaxis
UniProt: Q92997

Modified sites with a known effect (11):
- T15 phosphorylation: YHLDGQEtPYLVKLP | domain DIX | function: intracellular localization | note: centrosomal signal  for pS697 accumulated throughout the cell cycle, pS280 only in mitotic spindle and not in the interphase centrosome | PMID 27486244
- S280 phosphorylation: DGGIYIGsIMKGGAV | domain PDZ | function: activity, induced; intracellular localization | process: transcription, induced | PMID 24993822; 27486244
- S311 phosphorylation: EINFENMsNDDAVRV | domain PDZ | function: intracellular localization; activity, inhibited | process: transcription, induced | PMID 24993822
- S611 phosphorylation: ESDHTTRsSLRGPRE | domain Dsh_C | function: intracellular localization | PMID 24993822
- S612 phosphorylation: SDHTTRSsLRGPRER | domain Dsh_C | function: intracellular localization | PMID 24993822
- S633 phosphorylation: GPAASEHsHRSHHSL | domain Dsh_C | function: intracellular localization | PMID 24993822
- S636 phosphorylation: ASEHSHRsHHSLASS | domain Dsh_C | function: intracellular localization | PMID 24993822
- S639 phosphorylation: HSHRSHHsLASSLRS | domain Dsh_C | function: intracellular localization | PMID 24993822
- S642 phosphorylation: RSHHSLAsSLRSHHT | domain Dsh_C | function: intracellular localization | PMID 24993822
- S643 phosphorylation: SHHSLASsLRSHHTH | domain Dsh_C | function: intracellular localization | note: centrosomal signal  for pS697 accumulated throughout the cell cycle, pS280 only in mitotic spindle and not in the interphase centrosome | PMID 24993822; 27486244
- S697 phosphorylation: VPPELTAsRQSFRMA | domain Dsh_C | function: intracellular localization | note: centrosomal signal  for pS697 accumulated throughout the cell cycle, pS280 only in mitotic spindle and not in the interphase centrosome | PMID 27486244
